Organism: Homo sapiens

Receptors in cell-cell communication lists:
1. PLXNA4 (Plexin-A4): listed by CellPhoneDB v5, ICELLNET v2, OmniPath ligrecextra; Signaling by Amyloid-like protein; ligand-receptor; PMID 35922511
2. PIGR (Polymeric immunoglobulin receptor): listed by CellPhoneDB v5, ICELLNET v2; Signaling by Amyloid-like protein; ligand-receptor; PMID 35922511
3. CNTN4 (Contactin-4): listed by ConnectomeDB2025; PMID 34958801
4. CNTN5 (Contactin-5): listed by ConnectomeDB2025; PMID 34958801

Ligand: APLP2
Protein name: Amyloid beta precursor like protein 2